# Spc105 complex
Organism: Saccharomyces cerevisiae S288C
Complex Portal accession: CPX-1899
Also called: KNL1 complex; KNL-1 complex; Spc105p/Kre28p complex

Located to the kinetochore, interacts with centromere proteins. This complex has a role in kinetochore-microtubule binding and spindle assembly checkpoint.

Properties: Spc105 and Kre28 form a 1:2 heterotrimeric complex.

Gene Ontology: microtubule binding (GO:0008017); kinetochore (GO:0000776); kinetochore assembly (GO:0051382)

Components:
SPC105 (Outer kinetochore KNL1 complex subunit SPC105, UniProt P53148), 1 copy
KRE28 (Outer kinetochore KNL1 complex subunit KRE28, UniProt Q04431), 2 copies

Evidence: physical interaction evidence used in manual assertion (ECO:0000353); intact:EBI-1543641
References: PMID 20061128, PMID 27881301, PMID 19893618, PMID 14570580, PMID 14565975